Relations of Homo sapiens PHB2 in PhosphoSitePlus, through Pathway Commons

PHB2 has its phosphorylation controlled by AKT1 [PMID 20833797, 21689744, 23312004, 24522204, 24719451]; AKT2 [PMID 20833797, 21689744, 23312004, 24522204, 24719451]; AURKA [PMID 28555617, 33820826]; CAMK4 [PMID 20833797, 21689744, 23312004, 24522204, 24719451]; PRKCA [PMID 28555617, 33820826].